WNK1: pathway-derived functional interactions
Reactome functional interaction network. Organism: Homo sapiens.

WNK1 acts on [activation] NEDD4L, RAF1, RPS27A, SCNN1A, SCNN1B, SCNN1D, SCNN1G, SGK1, SGK2, SGK3, TSC22D3, UBA52, UBB, UBC, WWP1.